# Arginine Metabolism (SMP0002416, PW002522)

Organism: Arabidopsis thaliana
Category: Metabolite Pathway / Metabolic

## Reactions
1. Water + Hydrogen carbonate + L-Glutamine + 2 Adenosine triphosphate => 2 Adenosine diphosphate + L-Glutamic acid + 2 Hydrogen Ion + Carbamoyl phosphate + Phosphate; catalysed by carbamoyl phosphate synthetase (CARB, CARA); EC 6.3.5.5
2. L-Glutamic acid + Acetyl-CoA => Coenzyme A + Hydrogen Ion + N-Acetyl-L-glutamic acid; catalysed by Arginine biosynthesis bifunctional protein ArgJ, chloroplastic (AT2G37500); EC 2.3.1.35,2.3.1.1
3. N-Acetyl-L-glutamic acid + Adenosine triphosphate => Adenosine diphosphate + N-Acetyl-L-glutamyl 5-phosphate; catalysed by acetylglutamate kinase (NAGK); EC 2.7.2.8
4. Hydrogen Ion + N-Acetyl-L-glutamyl 5-phosphate + NADPH => N-Acetyl-L-glutamate 5-semialdehyde + NADP + Phosphate; catalysed by Probable N-acetyl-gamma-glutamyl-phosphate reductase, chloroplastic (AT2G19940); EC 1.2.1.38
5. N-Acetyl-L-glutamate 5-semialdehyde + L-Glutamic acid => Oxoglutaric acid + N-Acetylornithine; catalysed by acetylornithine aminotransferase / N-succinyldiaminopimelate aminotransferase (AGT2); EC 2.6.1.11
6. L-Glutamic acid + N-Acetylornithine => Ornithine + N-Acetyl-L-glutamic acid; catalysed by Arginine biosynthesis bifunctional protein ArgJ, chloroplastic (AT2G37500)
7. Ornithine + Oxoglutaric acid <=> L-Glutamic acid + L-Glutamic γ-semialdehyde; catalysed by Ornithine aminotransferase, mitochondrial (CAR2); EC 2.6.1.13
8. Water + L-Glutamic γ-semialdehyde + NAD => NADH + L-Glutamic acid + 2 Hydrogen Ion; catalysed by Delta-1-pyrroline-5-carboxylate dehydrogenase 12A1, mitochondrial (ALDH12A1); EC 1.2.1.88
9. N-Acetyl-L-glutamate 5-semialdehyde + L-Glutamic acid => Oxoglutaric acid + N-Acetylornithine; catalysed by Acetylornithine aminotransferase, chloroplastic/mitochondrial (WIN1); EC 2.6.1.11
10. Water + N-Acetylornithine => Ornithine + Acetic acid; catalysed by acetylornithine deacetylase (AT4G17830)
11. Ornithine + Carbamoyl phosphate => Hydrogen Ion + Phosphate + Citrulline; catalysed by Ornithine carbamoyltransferase, chloroplastic (OTC); EC 2.1.3.3
12. L-Aspartic acid + Citrulline + Adenosine triphosphate => Adenosine monophosphate + Argininosuccinic acid + Pyrophosphate; catalysed by argininosuccinate synthase (AT4G24830)
13. Argininosuccinic acid => Fumaric acid + L-Arginine; catalysed by Argininosuccinate lyase, chloroplastic (AT5G10920); EC 4.3.2.1
14. Water + L-Arginine => Ornithine + Urea; catalysed by Arginase, mitochondrial (ARGAH2, ARGAH1); EC 3.5.3.1
15. L-Glutamic γ-semialdehyde => Water + 1-Pyrroline-5-carboxylic acid + Hydrogen Ion
16. 1-Pyrroline-5-carboxylic acid + 2 Hydrogen Ion + NADPH => NADP + L-Proline; catalysed by Pyrroline-5-carboxylate reductase (P5CR); EC 1.5.1.2

## Proteins
Argininosuccinate lyase, chloroplastic (AT5G10920, Q9LEU8); Argininosuccinate synthase, chloroplastic (AT4G24830, Q9SZX3); Ornithine carbamoyltransferase, chloroplastic (OTC, O50039); Alanine--glyoxylate aminotransferase 2 homolog 1, mitochondrial (AGT2, Q940M2); Carbamoyl-phosphate synthase small chain, chloroplastic (CARA, Q9LVW7); Carbamoyl-phosphate synthase large chain, chloroplastic (CARB, Q42601); Probable N-acetyl-gamma-glutamyl-phosphate reductase, chloroplastic (AT2G19940, Q93Z70); Acetylglutamate kinase, chloroplastic (NAGK, Q9SCL7); Pyrroline-5-carboxylate reductase (P5CR, P54904); Acetylornithine aminotransferase, chloroplastic/mitochondrial (WIN1, Q9M8M7); Acetylornithine deacetylase (AT4G17830, Q9C5C4); Delta-1-pyrroline-5-carboxylate dehydrogenase 12A1, mitochondrial (ALDH12A1, Q8VZC3); Arginase 1, mitochondrial (ARGAH1, P46637); Arginase 2, mitochondrial (ARGAH2, Q9ZPF5); Arginine biosynthesis bifunctional protein ArgJ, chloroplastic (AT2G37500, Q9ZUR7); Ornithine aminotransferase, mitochondrial (CAR2, P07991)

## Metabolites
1-Pyrroline-5-carboxylic acid; Acetic acid; Acetyl-CoA; Adenosine diphosphate; Adenosine monophosphate; Adenosine triphosphate; Argininosuccinic acid; Carbamoyl phosphate; Citrulline; Coenzyme A; Fumaric acid; Hydrogen Ion; Hydrogen carbonate; L-Arginine; L-Aspartic acid; L-Glutamic acid; L-Glutamic γ-semialdehyde; L-Glutamine; L-Proline; N-Acetyl-L-glutamate 5-semialdehyde; N-Acetyl-L-glutamic acid; N-Acetyl-L-glutamyl 5-phosphate; N-Acetylornithine; NAD; NADH; NADP; NADPH; Ornithine; Oxoglutaric acid; Phosphate; Pyrophosphate; Urea; Water

## Description
The metabolism of arginine begins like glutamic acid reacting with acetyl-CoA through a amino-acid acetyltransferase resulting in the release of coenzyme A, hydrogen ion and a N-acetyl-L-glutamate. The latter reacts with an ATP through acetylglutamate kinase resulting in the release of ADP and N-acetylglutamyl-phosphate. The latter then reacts with an NADPH and a Hydrogen ion through a n-acetyl-gamma-glutamyl-phosphate reductase resulting in the release of phosphate, NADP and N-acetyl-L-glutamate 5-semialdehyde. The latter compound reacts with L-glutamate through an acetylornithine transaminase resulting in the release of oxoglutaric acid and N-acetyl-L-ornithine. The latter reacts with Water through a acetylornithine deacetylase resulting in the release of acetate and L-ornithine. Ornithine can also be produced by the acetyl cycle. The acetyl cycle starts with N-acetylglutamic acid being phosphorylated through an acetylglutamate kinase resulting in the release of ADP and N-acetylglutamyl-phosphate. The latter compound reacts with NADPH and a hydrogen ion through a N-acetyl-gamma-glutamyl-phosphate reductase resulting in the release of a phosphate, NADP and N-acetyl-L-glutamic 5-semialdehyde. The latter reacts with L-glutamate through an acetyl ornithine transaminase resulting in the release of oxoglutaric acid and N-acetylornithine. The latter compound reacts with L-glutamic acid resulting in the release of L-ornithine and N-acetylglutamate. The latter compound starts the cycle over again. Ornithine reacts with carbomoyl phosphate through an OTC resulting in the release of phosphate, hydrogen ion and L-citrulline. The latter compound reacts with ATP, and L-aspartate through a argininosuccinate synthase resulting in the release of AMP, diphosphate, hydrogen ion and L-arginino-succinate. The latter compound reacts with argininosuccinate lyase resulting in the release of fumarate and l-arginine. Arginine reacts with water through arginase resulting in the release of urea and l-ornithine. Ornithine reacts with oxoglutaric acid through an ornithine aminotransferase resulting in the release of glutamic acid and l-glutamate 5- semialdehyde which can spontaneously react to produce S-pyrroline-5-carboxylate. The latter reacts with pyrroline 5-carboxylate reductase resulting in the release of proline. Arginine eacts with water through arginase resulting in the release of urea and l-ornithine. Ornithine reacts with oxoglutaric acid through an ornithine aminotransferase resulting in the release of glutamic acid and l-glutamate 5- semialdehyde react with pyrroline 5 carboxylate dehydrogenase resulting in the release of glutamic acid.

## References
PMID 18425591, PMID 9576796, PMID 8022935, PMID 7770520, PMID 16377628, PMID 19555410, PMID 15273293, PMID 11130713, PMID 27862469